Pathway figure: Schematic diagram of the ubiquitin-proteasome pathway (refer to )
Paper: The Molecular Basis of Ubiquitin-Conjugating Enzymes (E2s) as a Potential Target for Cancer Therapy. Xiaodi Du, et al. Int J Mol Sci. 2021 Apr;22(7):3440. PMC8037234, F1

Caption: A schematic diagram of the ubiquitin-proteasome pathway (refer to []). Ubiquitin (Ub) is activated by ubiquitin-activating enzyme in an adenosine-triphosphate-dependent manner. Ubiquitin-activating enzyme hydrolyzes adenosine-triphosphate and forms a complex with Ub. Subsequently, Ub is transferred to one of many different E2s. In some reactions, E2 (UBE2O) can directly ubiquitinate the substrate, while others need the help of ubiquitin ligases (E3s). E3s are currently categorized into three families, (i) Homologous to E6-associated Protein C-terminus (HECT), (ii) Really Interesting New Gene (RING), and (iii) U-box Domain []. The Cullin-RING ligases (CRLs), APC/C ligase, and RING-Between-RING ligases (RBRs) all belong to RING E3s. Ubiquitination of substrates occur as mentioned in the three ways: Monoubiquitination, multi-monoubiquitination, and polyubiquitination (including linear polyubiquitination and branched polyubiquitination).
